A lipid-related gene of Homo sapiens (LIPID MAPS Proteome Database).

EC Number: 1.1.1.300
Summary: This gene encodes a member of the short-chain dehydrogenase/reductase family. The encoded protein catalyzes the reduction of all-trans-retinal to all-trans-retinol, the first reaction step of the rhodopsin regeneration pathway. This enzymatic reaction is the rate-limiting step in the visual cycle. [provided by RefSeq, Feb 2014]
Catalytic Activity: All-trans-retinol + NADP(+) = all-trans- retinal + NADPH.
Function: Retinol dehydrogenase with a clear preference for NADP. Converts all-trans-retinal to all-trans-retinol. May play a role in the regeneration of visual pigment at high light intensity (By similarity)
Similarity: Belongs to the short-chain dehydrogenases/reductases (SDR) family
Subcellular Location: Membrane ; Multi-pass membrane protein
Tissue Specificity: Detected in photoreceptor outer segments in the retina (at protein level)
KEGG pathways: Metabolic pathways; Retinol metabolism
BioCyc pathways: retinol biosynthesis; the visual cycle I (vertebrates)
Reactome pathways: Disease; Diseases associated with visual transduction; Signal Transduction; The canonical retinoid cycle in rods (twilight vision); Visual phototransduction
GO function: NADP-retinol dehydrogenase activity (IEA); estradiol 17-beta-dehydrogenase activity (IEA); retinol dehydrogenase activity (TAS)
GO process: estrogen biosynthetic process (IEA); phototransduction, visible light (TAS); retinoid metabolic process (TAS); steroid biosynthetic process (TAS); visual perception (TAS)
GO component: cytoplasm (IEA); integral component of plasma membrane (TAS)
Domains: 17beta-dehydrogenase; Glucose/ribitol dehydrogenase; NAD(P)-binding domain; Short-chain dehydrogenase/reductase SDR; Short-chain dehydrogenase/reductase, conserved site

Name of this entry: RDH8, retinol dehydrogenase 8 (all-trans) (Homo sapiens).